Gene cluster studied by experiment.
Organism: Pseudoalteromonas carrageenovora
Genome: NZ_LT965930.1, 17040-67290
Loci: PCAR9_RS20140-PCAR9_RS20290 (PCAR9_p0019-PCAR9_p0052)
Evidence: sequence homology analysis
PMID: 30524390

Genes in order:

PCAR9_RS20140, 1-2436 (+): CAZyme, GH167
PCAR9_RS20145, 2652-3209 (+): CAZyme, GH16_17
PCAR9_RS20150, 3457-4980 (+): sulfatase-like hydrolase/transferase
PCAR9_RS20155, 5050-6492 (+): sulfatase-like hydrolase/transferase
PCAR9_RS20160, 6518-8389 (+): CRTAC1 family protein
PCAR9_RS20165, 8484-9614 (+): beta-propeller fold lactonase family protein
PCAR9_RS20170, 10189-13899 (+): TonB-dependent receptor
PCAR9_RS20175, 13962-15749 (+): hypothetical protein
PCAR9_RS20180, 15852-17486 (+): CAZyme, GH82
PCAR9_RS20185, 17647-18597 (+): CAZyme, GH16_13
PCAR9_RS20190, 18735-20528 (+): CRTAC1 family protein
PCAR9_RS20195, 20607-23147 (-): TonB-dependent receptor
PCAR9_RS20205, 25972-27393 (+): sulfatase
PCAR9_RS20210, 27414-28577 (+): mandelate racemase/muconate lactonizing enzyme family protein
PCAR9_RS20215, 28595-29470 (+): SMP-30/gluconolactonase/LRE family protein
PCAR9_RS20220, 29671-31242 (+): transporter, TC 2.A.1.1.55
PCAR9_RS20225, 31254-32033 (+): SDR family oxidoreductase
PCAR9_RS20230, 32080-33018 (+): hypothetical protein
PCAR9_RS20235, 33143-34570 (+): NAD-dependent succinate-semialdehyde dehydrogenase
PCAR9_RS20240, 34581-35744 (+): mandelate racemase/muconate lactonizing enzyme family protein
PCAR9_RS20245, 35762-36769 (+): 2-dehydro-3-deoxygalactonokinase
PCAR9_RS20250, 36760-37380 (+): 2-dehydro-3-deoxy-6-phosphogalactonate aldolase
PCAR9_RS20255, 37465-38157 (-): transcription factor, GntR,DBD-SUPERFAMILY + 0037767
PCAR9_RS20260, 38268-39005 (-): transcription factor, GntR,DBD-SUPERFAMILY + 0045032
PCAR9_RS20265, 39176-42016 (-): transporter, TC 1.B.14.12.2
PCAR9_RS20270, 42277-43485 (+): transcription factor, HTH_AraC,HTH_AraC,DBD-SUPERFAMILY + 0036286,DBD-SUPERFAMILY + 0035607
PCAR9_RS20275, 43725-44918 (+): CAZyme, GH16_17
PCAR9_RS20280, 44993-45958 (+): hypothetical protein
PCAR9_RS20285, 46064-46828 (+): 2-keto-4-pentenoate hydratase
PCAR9_RS20290, 47423-50251 (+): CAZyme, GH150

The entry described above is carrageenan degradation locus of Pseudoalteromonas carrageenovora (PUL0147).